Subunit: UBE3A
Organism: Homo sapiens

Complexes listed under this subunit:
- UBE3A x3 [PDB; PDB:7qpb, PDB:1d5f]